Solute carrier family 16
Organism: Homo sapiens
Source: HGNC, mainclass

Members (14):
1. SLC16A1, SLC16A10, SLC16A11, SLC16A12, SLC16A13, SLC16A14, SLC16A2, SLC16A3, SLC16A4, SLC16A5, SLC16A6, SLC16A7, SLC16A8, SLC16A9